Pathway figure: Metabolic interactions between heterocysts and vegetative cells
Paper: Regulation of Cellular Differentiation in Filamentous Cyanobacteria in Free-Living and Plant-Associated Symbiotic Growth States. John C. Meeks, et al. Microbiol Mol Biol Rev. 2002 Mar;66(1):94-121. PMC120779, F3

Caption: Metabolic interactions between heterocysts and vegetative cells. A lighter vegetative cell exchanges metabolites (thin lines) with a darker heterocyst bound by its characteristic thick envelope. The heterocyst has polar plugs at either end. Thick lines indicate metabolic pathways. The dotted line indicates a pathway whose existence is uncertain. Carbon dioxide is fixed in vegetative cells through the dark reactions of photosynthesis (PS), and the resulting triose is metabolized to pyruvate through the partial tricarboxylic acid cycle to isocitrate and then via IDH to α-ketoglutarate (αKG). The α-ketoglutarate combines with glutamine (Gln) via glutamate synthase (GOGAT) to form glutamate (Glu). In heterocysts, carbohydrate from vegetative cells enters the oxidative pentose phosphate (OPP) pathway to produce reductant (H:) used to support the activity of nitrogenase (Nase) to produce ammonium and concurrently yield α-ketoglutarate. Ammonium combines with glutamate, derived from the vegetative cell, through a reaction catalyzed by GS to form Gln. These reactions (if confirmed) should serve to reduce the level of α-ketoglutarate in the vegetative cell (small type) and increase it in heterocysts (large type). See the text for a discussion of the proposed cellular levels of α-ketoglutarate.
